Curated chemical-gene interactions, Comparative Toxicogenomics Database
Organism: Mesocricetus auratus

The compound results in decreased activity of protein:
- ACHE, BCHE (PMID 1801511)

Compound: Methyl Parathion (MeSH D008743)
